Glycolysis / Gluconeogenesis in Plasmodium falciparum 3D7
Subsystem of iAM_Pf480, a genome-scale metabolic model of Plasmodium falciparum 3D7. It holds 18 reactions and 22 genes.
The model file names no subsystems; reactions are grouped by the subsystem or pathway that their identifiers have in BiGG, VMH, KEGG or MetaCyc, so a group may be only a fragment of its pathway.

1. Diphosphoglycerate phosphatase (DPGase)
   2 3 Disphospho D glycerate + H2O → 3-Phospho-D-glycerate + Phosphate  (cytosol)
   Genes: PGM2

2. Phosphoglycerate kinase (PGK), EC 2.7.2.3
   3-Phospho-D-glycerate + ATP ⇌ 3-Phospho-D-glyceroyl phosphate + ADP  (cytosol)
   Genes: PGK

3. Acylphosphatase (ACYP), EC 3.6.1.7
   3-Phospho-D-glyceroyl phosphate + H2O → 3-Phospho-D-glycerate + H+ + Phosphate  (cytosol)
   Genes: PF3D7_1111500

4. Phosphoglycerate mutase (PGM), EC 5.4.2.1, 5.4.2.11, 5.4.2.12
   D-Glycerate 2-phosphate ⇌ 3-Phospho-D-glycerate  (cytosol)
   Genes: PGM2 or PGM1

5. Glyceraldehyde-3-phosphate dehydrogenase (GAPD), EC 1.2.1.12, 1.2.1.59
   Glyceraldehyde 3-phosphate + Nicotinamide adenine dinucleotide + Phosphate ⇌ 3-Phospho-D-glyceroyl phosphate + H+ + Nicotinamide adenine dinucleotide - reduced  (cytosol)
   Genes: GAPDH

6. Glycerol-3-phosphate dehydrogenase (FAD), mitochondrial (G3PD2m), EC 1.1.99.5
   Flavin adenine dinucleotide oxidized [mitochondria] + Glycerol 3-phosphate [cytosol] ⇌ Dihydroxyacetone phosphate [cytosol] + Flavin adenine dinucleotide reduced [mitochondria]
   Genes: PF3D7_0306400

7. Fructose-bisphosphate aldolase (FBA), EC 4.1.2.13
   D-Fructose 1,6-bisphosphate ⇌ Dihydroxyacetone phosphate + Glyceraldehyde 3-phosphate  (cytosol)
   Genes: FBPA

8. Triose-phosphate isomerase (TPI), EC 5.3.1.1
   Dihydroxyacetone phosphate ⇌ Glyceraldehyde 3-phosphate  (cytosol)
   Genes: TIM or PF3D7_0318800

9. Glucose 6 phosphate isomerase (G6PI3), EC 5.3.1.9
   Beta D glucose 6 phosphate ⇌ D-Fructose 6-phosphate  (cytosol)
   Genes: GPI

10. Phosphofructokinase (PFK), EC 2.7.1.11
   ATP + D-Fructose 6-phosphate → ADP + D-Fructose 1,6-bisphosphate + H+  (cytosol)
   Genes: PFK11 or PFK9

11. Fructose-bisphosphatase (FBP), EC 3.1.3.11
   D-Fructose 1,6-bisphosphate + H2O → D-Fructose 6-phosphate + Phosphate  (cytosol)
   Genes: PGM2

12. Glucose-6-phosphate isomerase (PGI), EC 5.3.1.9
   D-Glucose 6-phosphate ⇌ D-Fructose 6-phosphate  (cytosol)
   Genes: GPI

13. Enolase (ENO), EC 4.2.1.11
   D-Glycerate 2-phosphate ⇌ H2O + Phosphoenolpyruvate  (cytosol)
   Genes: ENO

14. Pyruvate kinase (PYK), EC 2.7.1.40
   ADP + H+ + Phosphoenolpyruvate → ATP + Pyruvate  (cytosol)
   Genes: PyrK

15. L-lactate dehydrogenase (LDH_L), EC 1.1.1.27
   L-Lactate + Nicotinamide adenine dinucleotide ⇌ H+ + Nicotinamide adenine dinucleotide - reduced + Pyruvate  (cytosol)
   Genes: PF3D7_1325200 or LDH

16. Pyruvate dehydrogenase (PDHm), EC 1.8.1.4, 1.2.1.51, 1.2.4.1, 2.3.1.12
   Coenzyme A + Nicotinamide adenine dinucleotide + Pyruvate → Acetyl-CoA + CO2 + Nicotinamide adenine dinucleotide - reduced  (mitochondria)
   Genes: BCKDHB and LPD1 and BCKDH-E2 and BCKDHA

17. Glucose-6-phosphate phosphatase (G6PP), EC 3.1.3.9, 3.1.3.58
   D-Glucose 6-phosphate + H2O → D-Glucose + Phosphate  (cytosol)
   Genes: PNPase

18. Hexokinase (D-glucose:ATP) (HEX1), EC 2.7.1.1, 2.7.1.2
   ATP + D-Glucose → ADP + D-Glucose 6-phosphate + H+  (cytosol)
   Genes: HK